DSN1: innate immunity interactions
Curated in InnateDB. Organism: Homo sapiens.

DSN1 interacts with ZWINT (physical association). affinity chromatography technology, PMID 15502821; affinity chromatography technology, PMID 20360068; affinity chromatography technology, PMID 15824131; anti tag coimmunoprecipitation, epithelial cell, embryonic kidney cell line, PMID 26186194